L-lysine biosynthesis via DAP pathway in Prochlorococcus marinus (strain MIT 9515)

Class: Amino-acid biosynthesis

Sub-pathway: (S)-tetrahydrodipicolinate from L-aspartate
Step 3 of 4: 4-hydroxy-tetrahydrodipicolinate synthase, gene dapA (P9515_18431), UniProt A2BZ39, EC 4.3.3.7
  L-aspartate 4-semialdehyde + pyruvate = (2S,4S)-4-hydroxy-2,3,4,5-tetrahydrodipicolinate + H2O + H(+) [RHEA:34171]
  Location: Cytoplasm
  Evidence for the pathway: by sequence model

Sub-pathway: LL-2,6-diaminopimelate from (S)-tetrahydrodipicolinate (aminotransferase route)
Step 1 of 1: LL-diaminopimelate aminotransferase, gene dapL (P9515_16801), UniProt A2BYM6, EC 2.6.1.83
  (2S,6S)-2,6-diaminopimelate + 2-oxoglutarate = (S)-2,3,4,5-tetrahydrodipicolinate + L-glutamate + H2O + H(+) [RHEA:23988]
  Cofactors: pyridoxal 5'-phosphate
  Evidence for the pathway: by sequence model
